Reaction: Trans Dec 2 enoyl acyl carrier protein (MNXM1091731) + H2O (WATER) = 3R 3 Hydroxydecanoyl acyl carrier protein (MNXM1091779)
Not balanced or not checked.
Compounds:
- Trans Dec 2 enoyl acyl carrier protein (MNXM1091731; biggM:2tdeACP)
- H2O (WATER; mnx:WATER), H2O, charge 0, SMILES [H]O[H]
- 3R 3 Hydroxydecanoyl acyl carrier protein (MNXM1091779; biggM:3hdeACP)

The same reaction in each source database:
- BiGG: H2O H2O + Trans Dec 2 enoyl acyl carrier protein C10H17OX = 3R  3 Hydroxydecanoyl acyl carrier protein C10H19O2X

Names: (3R)-3-Hydroxybutanoyl-[acyl-carrier-protein] hydro-lyase

Source identifiers: BiGG HDEHL4m
MetaNetX MNXR158117
